ERAP1: innate immunity interactions
Curated in InnateDB. Organism: Homo sapiens.

- Complex of 3 interactors (physical interaction). coimmunoprecipitation, endothelial cell, umbilical vein endothelial cell line, PMID 16407280
- ERAP1 interacts with EGR1 (physical association; ERAP1 dna). chromatin immunoprecipitation assay, prostate cancer cell line, PMID 19032775
- ERAP1 physically interacts with ARFGEF2 (physical interaction). coimmunoprecipitation, endothelial cell, umbilical vein endothelial cell line, PMID 17276987
- ERAP1 physically interacts with RBMX (physical interaction). coimmunoprecipitation, epithelial cell, lung cancer cell line, PMID 18445477
- NUCB2 physically interacts with ERAP1 (physical interaction). two hybrid, PMID 16407280
- TNFRSF1A physically interacts with ERAP1 (physical interaction). coimmunoprecipitation, endothelial cell, umbilical vein endothelial cell line, PMID 18445477; two hybrid, PMID 12189246